TRAF-6 Dependent Signaling Pathway Is Essential for TNF-Related Apoptosis-Inducing Ligand (TRAIL) Induces Osteoclast Differentiation
TRAF-6 Dependent Signaling Pathway Is Essential for TNF-Related Apoptosis-Inducing Ligand (TRAIL) Induces Osteoclast Differentiation. Men-Luh Yen, et al. PLoS One. 2012;7(6):e38048. PMC3375273, Figure 6

Upon receptor engagement, in addition to transduce apoptosis signaling pathway, TRAIL induces activation of TRAF6, at least in part through the E3 ubiquitin ligase activity of the TRAF6 RING finger domain via a distinct signaling pathway. In osteoclast precursors, TRAIL is not able to induce sufficient amount of signals to activate the downstream apoptosis signaling to induce apoptosis; instead, TRAIL induces signaling to activate TRAF6 after receptor engagement. TRAF6 is the key molecule linking cytoplasmic signaling to the nuclear transcriptional program in osteoclast differentiation and bone resorption. These signals include activation of NF-κB by a process of ubiquitination in which TRAF6 functions as an E3 ligase and recruitment of the TAB1-TAB2-TAK1 complex, which lead to the osteoclast-specific event, that is, autoamplification of NFATc1, the master transcription factor for osteoclast differentiation , , .

Candidate Homo sapiens genes, from OCR of the figure and alias matching: FADD, TRAF6, TAB2, TAB1, NFATC1
